ADRB1-GRK2 complex
Homo sapiens, CORUM

Functions: G protein-coupled receptor kinase activity; G protein-coupled receptor signaling pathway; regulation of blood pressure; receptor internalization; adrenergic receptor signaling pathway
Disease: The expressions of ADRB1 and GRK2 are upregulated in patients with hypertension (PMID: 33372534).
Drugs: The selective serotonin reuptake inhibitor paroxetine specifically blockades GRK2 and ADRB1 interaction. In vivo, paroxetine treatment ameliorates hypertension-induced cardiac hypertrophy, dysfunction, and fibrosis in animal models. Paroxetine suppressed sympathetic overdrive and increased the adrenergic receptor sensitivity to catecholamines. Paroxetine treatment also blocks epinephrine-induced upregulation of hypertrophic and fibrotic genes as well as ADRB1 internalization in cardiomyocytes. Coadministration of paroxetine further potentiates metoprolol-induced reductions in blood pressure and heart rate, further attenuating cardiac hypertrophy in spontaneously hypertensive rats. Furthermore, in patients with hypertension accompanied with depression cardiac remodeling was less severe in those with paroxetine treatment compared with those with other types of anti-depressive agents. Paroxetine promotes ADRB1 sensitivity and attenuates cardiac hypertrophy partially via blocking GRK2-mediated ADRB1 activation and internalization in the context of hypertension (PMID: 33372534).
Cell line: HEK293T cells
Purification: coimmunoprecipitation
Reference: PMID 33372534

Subunits (2):
- ADRB1 (adrenoceptor beta 1): Beta-1 adrenergic receptor
- GRK2 (G protein-coupled receptor kinase 2): Beta-adrenergic receptor kinase 1
